A KEGG ortholog group

Functional classification
* KEGG Orthology (KO) > Brite Hierarchies > Protein families: signaling and cellular processes > Transporters
* Enzymes > 2. Transferases > 2.7  Transferring phosphorus-containing groups > 2.7.1  Phosphotransferases with an alcohol group as acceptor > 2.7.1.193  protein-Npi-phosphohistidine---N-acetyl-D-glucosamine phosphotransferase
* Transporters > Phosphotransferase system (PTS) > Enzyme II > N-Acetylglucosamine-specific II component

Name of this ortholog: N-acetylglucosamine PTS system EIIB component
KEGG ortholog K02803
Symbol: nagEb
EC: 2.7.1.193

Cross-references
* COG: COG1264
* GO: 0008982 0090586
* TC: 4.A.1.1.5

References
* Nothaft H et al. The permease gene nagE2 is the key to N-acetylglucosamine sensing and utilization in Streptomyces coelicolor and is subject to multi-level control. Mol Microbiol 75:1133-44 (2010) PMID:20487300
